SEED subsystem: p-Aminobenzoyl-Glutamate Utilization

The basis of this subsystem is the following paper:


J. Bact, May, 2007:

Escherichia coli abg Genes Enable Uptake and Cleavage of the Folate
Catabolite p-Aminobenzoyl-Glutamate,

by Eric L. Carter, Lindsey Jager, Lars Gardner, Christel C. Hall, Stacey Willis, and Jacalyn M. Green
----------------

The authors of this paper have varified in Escherichia coli K12 that the substrate
p-aminobenzoyle-glutamate is one substrate, but they suspect that it may be a
secondary substrate. Hence, these functional roles should all be viewed as tentative.

Note that in Escherichia coli O157:H7 EDL933 (155864.1) we have an insertion (IS element) into the aminobenzole transport protein

Literature:
Characterization of mutations that allow p-aminobenzoyl-glutamate utilization by Escherichia coli. Hussein MJ Journal of bacteriology 1998 Dec, PMID 9829935
Escherichia coli abg genes enable uptake and cleavage of the folate catabolite p-aminobenzoyl-glutamate. Carter EL Journal of bacteriology 2007 May, PMID 17307853